Neuroendocrine convertase 2 (PCSK2, UniProt P16519)

Organism: Homo sapiens
EC: 3.4.21.94

Reactions catalysed
Pro-opiomelanocortin => Beta-endorphin